Organism: Homo sapiens
Source: TRRUST v2
Content: regulatory links found by sentence-based text mining and checked by hand

Targets, direction not stated (1):
- CDK6 (cyclin dependent kinase 6): PMID 24389100

Transcription factor: TP65
